Automatic matches of the figure's words to Homo sapiens gene names (unchecked): WNT1, WNT2, WNT2B, WNT3, WNT3A, WNT4, WNT6, WNT7A, WNT7B, WNT8A, WNT8B, WNT9A, WNT9B, WNT10A, WNT10B, WNT11, WNT16, WNT5A, WNT5B, GSK3A, GSK3B, BTRC, PSMA1, PSMA2, PSMA3, PSMA4, PSMA5, PSMA6, PSMA7, PSMA8, PSMB1, PSMB10, PSMB2, PSMB3, PSMB4, PSMB5, PSMB6, PSMB7, PSMB8, PSMB9, PSMC1, PSMC2, PSMC3, PSMC4, PSMC5, PSMC6, PSMD1, PSMD10, PSMD11, PSMD12, PSMD13, PSMD14, PSMD2, PSMD3, PSMD4, PSMD5, PSMD6, PSMD7, PSMD8, PSMD9, PSME1, PSME2, PSME3, PSMF1, SEM1, USP5, CTNNB1, BCL9, EXT1, LGSN, HNF4A

Caption: Activation of WNT signaling by CHIR is crucial for differentiation. Left: Wnt binding to β Catenin is blocked by GSK3, suppressing the Wnt pathway and inhibiting gene transcription. Right: The Wnt activator CHIR acts as a GSK3 inhibitor leading to Wnt/β Catenin interaction with subsequent gene transcription
Paper: From iPSC towards cardiac tissue—a road under construction. Stefan Peischard, et al. Pflugers Arch. 2017;469(10):1233-1243. PMC5590027, F3
Pathway figure: Activation of WNT signaling by CHIR is crucial for differentiation
